Regulon: SAH_riboswitch regulon
Species: Acinetobacter sp. ADP1
Database: RegPrecise 3
Biological process: Methionine metabolism
Effector: S-adenosylhomocysteine
Regulator family: RF01057
Regulog: SAH_riboswitch - Moraxellaceae
Regulator type: RNA regulatory element
Size: 3 genes in 1 operons
Method: comparative genomics reconstruction; positions are relative to the first gene's start codon

Regulated operons:
Operon ahcY-metF-COG1385
  Element: TAGTCGAGGGATGCT... at -127 (score 29.4)
  ahcY (ACIAD2282): Adenosylhomocysteinase (EC 3.3.1.1)
  metF (ACIAD2283): 5,10-methylenetetrahydrofolate reductase (EC 1.5.1.20)
  COG1385 (ACIAD2284): Ribosomal RNA small subunit methyltransferase E
